RAD21 mutation
KEGG variant 5885v1, Homo sapiens
Type: 
Gene: RAD21  RAD21 cohesin complex component

## Variations
* mutations; OmimVar: 606462

## Networks
* Chromosome cohesion and segregation (nt06512)

## Diseases
* Cornelia de Lange syndrome (H00631)

## References
* Deardorff MA et al. RAD21 mutations cause a human cohesinopathy. Am J Hum Genet 90:1014-27 (2012) doi:10.1016/j.ajhg.2012.04.019
